Immune responses by bufalin in cancer therapy
Tailoring traditional Chinese medicine in cancer therapy. Shuiquan Li, et al. Mol Cancer. 2025;24(NA). PMC11749133, F4

Modulation of immune responses by bufalin in cancer therapy. Basically, bufalin, a compound derived from the venom of the toad, inhibit ATP dependent Na+-K+ ion channel to induce Ca2+ overload, ulteriorly spur tumor pyroptosis. In liver cancer, bufalin influences the NF-κB signaling pathway by interacting with components such as NF-κB p50 and p65, which are crucial for the transcriptional regulation of immune response genes. This interaction reprograms macrophages from an M2-like phenotype, which promotes tumor growth, to an M1-like phenotype, which is tumoricidal. Additionally, bufalin enhances the recruitment and polarization of CD8 + T cells, critical effectors in anti-tumor immunity. Bufalin could synergize with anti-PD-1 therapy to potentiate the anti-cancer immune response in a preclinical model. Additionally, bufalin suppresses intrahepatic cholangiocarcinoma and colon cancer liver metastasis through CAMKK2/Wnt/β-catenin, and SRC-3/IL-6 signaling. In pancreatic cancer, bufalin inhibits the NOD2-driven NF-κB signaling to overcome chemotherapy resistance

Candidate Homo sapiens genes, from OCR of the figure and alias matching: REL, NOD2, SLC7A11, CAMKK2
